phosphatidylglycerol biosynthesis II (non-plastidic)

Organism: Homo sapiens
Source: HumanCyc (Pathway Commons 12) PWY4FS-8

Steps in order:

Step 1: dihydroxyacetone phosphate + NAD(P)H + H+ → sn-glycerol-3-phosphate + NAD(P)+
Inputs: NAD(P)H + H+ + dihydroxyacetone phosphate
Outputs: sn-glycerol-3-phosphate + NAD(P)+
Takes place in: cytosol
Catalyst: GPD-M (GPD2) | glycerol 3 phosphate dehydrogenase mitochondrial precursor (EC 1.1.1.94)
Followed by: step 2

Step 2: a long-chain acyl-CoA + sn-glycerol-3-phosphate → a 1-acyl-sn-glycerol-3-phosphate + coenzyme A
Inputs: sn-glycerol-3-phosphate + a long-chain acyl-CoA
Outputs: coenzyme A + a 1-acyl-sn-glycerol-3-phosphate
Takes place in: cytosol
Catalyst: GPAT3 | mitochondrial glycerol 3-phosphate acyltransferase (GPAM) | GPAT4 | GPAT-2 (GPAT2) | GPAT (HS15014-MONOMER) | GPAT (HS14692-MONOMER) | GPAT (GPAM) [mitochondrion] (EC 2.3.1.15)
Where:
  a long-chain acyl-CoA = long-chain fatty acyl-CoA
  a 1-acyl-sn-glycerol-3-phosphate = 1-acyl-sn-glycerol 3-phosphate
Followed by: step 3

Step 3: a 1-acyl-sn-glycerol-3-phosphate + a long-chain acyl-CoA → a 1,2-diacyl-sn-glycerol-3-phosphate + coenzyme A
Inputs: a long-chain acyl-CoA + a 1-acyl-sn-glycerol-3-phosphate
Outputs: a 1,2-diacyl-sn-glycerol-3-phosphate + coenzyme A
Takes place in: cytosol
Catalyst: LPAAT (MBOAT2) | 1-acyl-sn-glycerol-3-phosphate acyltransferase beta (AGPAT2) [membrane] | 1-acyl-sn-glycerol-3-phosphate acyltransferase epsilon (AGPAT5) [membrane] | Lysocardiolipin acyltransferase 1 (LCLAT1) | 1-acyl-sn-glycerol-3-phosphate acyltransferase alpha (AGPAT1) [endoplasmic reticulum membrane] | 1-acyl-sn-glycerol-3-phosphate acyltransferase gamma (AGPAT3) | LPSAT (MBOAT1) | LPCAT (LPCAT3) | LPIAT (MBOAT7) | 1-acyl-sn-glycerol-3-phosphate acyltransferase delta (AGPAT4) | Lysophosphatidylcholine acyltransferase 4 (LPCAT4) | 1-acylglycerol-3-phosphate O-acyltransferase ABHD5 (EC 2.3.1.51)
Where:
  a 1,2-diacyl-sn-glycerol-3-phosphate = phosphatidic acid
Followed by: step 4

Step 4: CTP + a 1,2-diacyl-sn-glycerol-3-phosphate + H+ → a CDP-diacylglycerol + diphosphate
Inputs: CTP + a 1,2-diacyl-sn-glycerol-3-phosphate + H+
Outputs: diphosphate + a CDP-diacylglycerol
Takes place in: cytosol
Catalyst: CDS 2 (CDS2) [mitochondrial inner membrane] | CDS 1 (CDS1) [membrane] (EC 2.7.7.41)
Where:
  a CDP-diacylglycerol = CDP-diacylglycerol
PMID: 9889000, 9115637
Followed by: step 5

Step 5: a CDP-diacylglycerol + sn-glycerol-3-phosphate → CMP + an L-1-phosphatidylglycerol-phosphate + H+
Inputs: sn-glycerol-3-phosphate + a CDP-diacylglycerol
Outputs: an L-1-phosphatidylglycerol-phosphate + H+ + CMP
Takes place in: cytosol
Catalyst: mitochondrial CDP-diacylglycerol--glycerol-3-phosphate 3-phosphatidyltransferase (PGS1) [endoplasmic reticulum membrane] (EC 2.7.8.5)
Where:
  an L-1-phosphatidylglycerol-phosphate = 1-(3-sn-phosphatidyl)-sn-glycerol 3-phosphate
Followed by: step 6

Step 6: an L-1-phosphatidylglycerol-phosphate + H2O → an L-1-phosphatidyl-glycerol + phosphate
Inputs: an L-1-phosphatidylglycerol-phosphate + H2O
Outputs: phosphate + an L-1-phosphatidyl-glycerol
Takes place in: cytosol
EC 3.1.3.27
Where:
  an L-1-phosphatidyl-glycerol = phosphatidylglycerol

Participating genes (23): ABHD5, AGPAT1, AGPAT2, AGPAT3, AGPAT4, AGPAT5, CDS1, CDS2, GPAM, GPAT2, GPAT3, GPAT4, GPD2, HS14692-MONOMER, HS15014-MONOMER, LCLAT1, LPCAT3, LPCAT4, MBOAT1, MBOAT2, MBOAT7, PGS1, glycerol 3 phosphate dehydrogenase mitochondrial precursor